Reaction: H2O + NADP+ + 2-Keto-3-deoxy-D-glucose <-> H+ + NADPH + 2-Keto-3-deoxy-D-gluconate (SABIO-RK)

Ovis aries: 2-oxoaldehyde dehydrogenase (NADP+) (EC 1.2.1.49). Source: Metabolism of the ketoaldehyde 2-keto-3-deoxyglucose (PMID 4391087).
  H2O + NADP+ + 2-Keto-3-deoxy-D-glucose => 2-Keto-3-deoxy-D-gluconate + NADPH + H+; tissue liver; rate law Michaelis-Menten; pH 8, 22 °C; concentration(unknown compound) 0.025 mg/ml, Km(NADP+) 0.0004 M, concentration(2-Keto-3-deoxy-D-glucose) 0.005 M, concentration(NADP+) 0 to 0.0006 M